Pathway: UMP biosynthesis via de novo pathway
Organism: Agrobacterium fabrum (strain C58 / ATCC 33970) (Agrobacterium tumefaciens (strain C58))

Class: Pyrimidine metabolism

Sub-pathway: (S)-dihydroorotate from bicarbonate
Step 1 of 3: Carbamoyl phosphate synthase small chain, gene carA (Atu2170), UniProt Q8UDF7, EC 6.3.5.5
  hydrogencarbonate + L-glutamine + 2 ATP + H2O = carbamoyl phosphate + L-glutamate + 2 ADP + phosphate + 2 H(+) [RHEA:18633]
  L-glutamine + H2O = L-glutamate + NH4(+) [RHEA:15889]
  Function: Small subunit of the glutamine-dependent carbamoyl phosphate synthetase (CPSase). CPSase catalyzes the formation of carbamoyl phosphate from the ammonia moiety of glutamine, carbonate, and phosphate donated by ATP, constituting the first step of 2 biosynthetic pathways, one leading to arginine and/or urea and the other to pyrimidine nucleotides. The small subunit (glutamine amidotransferase) binds and cleaves glutamine to supply the large subunit with the substrate ammonia.
  Evidence for the pathway: by sequence model
Step 1 of 3: Carbamoyl phosphate synthase large chain, gene carB (Atu2178), UniProt Q8UDE9, EC 6.3.4.16, 6.3.5.5
  hydrogencarbonate + L-glutamine + 2 ATP + H2O = carbamoyl phosphate + L-glutamate + 2 ADP + phosphate + 2 H(+) [RHEA:18633]
  hydrogencarbonate + NH4(+) + 2 ATP = carbamoyl phosphate + 2 ADP + phosphate + 2 H(+) [RHEA:18029]
  Cofactors: Mg(2+), Mn(2+)
  Function: Large subunit of the glutamine-dependent carbamoyl phosphate synthetase (CPSase). CPSase catalyzes the formation of carbamoyl phosphate from the ammonia moiety of glutamine, carbonate, and phosphate donated by ATP, constituting the first step of 2 biosynthetic pathways, one leading to arginine and/or urea and the other to pyrimidine nucleotides. The large subunit (synthetase) binds the substrates ammonia (free or transferred from glutamine from the small subunit), hydrogencarbonate and ATP and carries out an ATP-coupled ligase reaction, activating hydrogencarbonate by forming carboxy phosphate which reacts with ammonia to form carbamoyl phosphate.
  Evidence for the pathway: by sequence model
Step 2 of 3: Aspartate carbamoyltransferase catalytic subunit, gene pyrB (Atu1308), UniProt Q8UFT9, EC 2.1.3.2
  carbamoyl phosphate + L-aspartate = N-carbamoyl-L-aspartate + phosphate + H(+) [RHEA:20013]
  Evidence for the pathway: by sequence model
Step 3 of 3: Dihydroorotase, gene pyrC (Atu0399), UniProt Q8UI99, EC 3.5.2.3
  (S)-dihydroorotate + H2O = N-carbamoyl-L-aspartate + H(+) [RHEA:24296]
  Cofactors: Zn(2+)
  Function: Catalyzes the reversible cyclization of carbamoyl aspartate to dihydroorotate.
  Evidence for the pathway: by sequence model

Sub-pathway: orotate from (S)-dihydroorotate (quinone route)
Step 1 of 1: Dihydroorotate dehydrogenase (quinone), gene pyrD (Atu0486), UniProt A9CK85, EC 1.3.5.2
  (S)-dihydroorotate + a quinone = orotate + a quinol [RHEA:30187]
  Cofactors: FMN
  Location: Cell membrane; Peripheral membrane protein
  Function: Catalyzes the conversion of dihydroorotate to orotate with quinone as electron acceptor.
  Evidence for the pathway: by sequence model

Sub-pathway: UMP from orotate
Step 1 of 2: Orotate phosphoribosyltransferase, gene pyrE (Atu0400), UniProt Q8UI98, EC 2.4.2.10
  orotidine 5'-phosphate + diphosphate = orotate + 5-phospho-alpha-D-ribose 1-diphosphate [RHEA:10380]
  Cofactors: Mg(2+)
  Function: Catalyzes the transfer of a ribosyl phosphate group from 5-phosphoribose 1-diphosphate to orotate, leading to the formation of orotidine monophosphate (OMP).
  Evidence for the pathway: by sequence model
Step 2 of 2: Orotidine 5'-phosphate decarboxylase, gene pyrF (Atu0298), UniProt P58638, EC 4.1.1.23
  orotidine 5'-phosphate + H(+) = UMP + CO2 [RHEA:11596]
  Evidence for the pathway: by sequence model
